Pathway figure: Signalling of melatonin receptor homomers and heteromers
Paper: Melatonin receptors: molecular pharmacology and signalling in the context of system bias. Erika Cecon, et al. Br J Pharmacol. 2018 Aug;175(16):3263-3280. PMC6057902, F3

Caption: Signalling of melatonin receptor homomers and heteromers. Melatonin activation of MT1/MT1 homomers triggers intracellular signalling predominantly through the Gipathway over the Gqpathway, while MT2/MT2 homomers signal exclusively through Gi proteins. In the MT1/MT2 heteromer, melatonin signalling is biased towards Gq activation over Gi. When dimerizing with GPR50, the MT1 receptor loses its ability to bind melatonin, to trigger Gisignalling and to recruit β‐arrestin (β‐ARR). Melatonin activation of the MT2/5‐HT2c heteromer triggers 5‐HT2C receptor dependent Gqsignalling through a MT2 receptor transactivation mechanism. See text for details. MLT, melatonin.
